Molecular mechanisms of YQCT
Yiqi Chutan Tang Reduces Gefitinib‐Induced Drug Resistance in Non‐Small‐Cell Lung Cancer by Targeting Apoptosis and Autophagy. Jue Zhang, et al. Cytometry A. 2020 Jan;97(1):70-77. PMC7004076, F4

Potential molecular mechanisms of YQCT. (a) Genes regulated by YQCT. Orange nodes represented chemical components and blue nodes represented genes. (b) GO term enrichment results. The color of each node indicated the significance of the enriched term, the redder meant the higher relevance. The size of each node represented the number of GO term associated genes, the bigger meant the higher association. The names of most significant terms in each cluster were shown. (c) KEGG pathway enrichment results. The color of each node indicated the significance of the enriched term, the redder meant the higher relevance. The size of each node represented the number of KEGG term associated genes, the bigger meant the higher association. The names of most significant terms in each cluster were shown. [Color figure can be viewed at http://wileyonlinelibrary.com]

Automatic matches of the figure's words to Homo sapiens gene names (unchecked): RARA, TLR3, FGF10, C2, FGFR2, MTOR
Automatic matches of the figure's words to Mus musculus gene names (unchecked): Rara, Tlr3, Fgf10, C2, Fgfr2, Mtor
